Possible Mus musculus genes, matched automatically to the figure's text: tp, Foxo3, Mtor

Caption: Model for Foxo3 regulation of hematopoietic progenitor cell activity. In hematopoietic progenitors, cytokine receptor signalling generates ROS that further activate receptor signalling (AKT/mTOR), leading to cell proliferation, increased production of ROS and ultimate induction of Foxo3 nuclear localization once ROS are accumulated above certain threshold. Signalling is modulated by cytokine receptor regulators including Lnk, a negative regulator. In Foxo3−/− hematopoietic progenitors, decreased expression of Lnk, associated with significant increase in ROS accumulation, enhance cytokine-mediated signalling, leading to myeloproliferation.
Paper: ROS-mediated amplification of AKT/mTOR signalling pathway leads to myeloproliferative syndrome in Foxo3−/− mice. Safak Yalcin, et al. EMBO J. 2010 Dec 15;29(24):4118-4131. PMC3018793, F10
Pathway figure: Foxo3 regulation of hematopoietic progenitor cell activity
